Automatic matches of the figure's words to Homo sapiens gene names (unchecked): CTSL, NLN, FLNB, USO1, NXF1, SEC14L2, TAP1, TAP2, ABCB9, TAM, STIM1, HM13, RCE1

Caption: KEGG pathway shows transcripts/enzymes involved in the terpenoid backbone biosynthesis in A. paniculata (Kalmegh). Enzymes with enzyme commission numbers are highlighted
Paper: De Novo Transcriptome Profiling for the Generation and Validation of Microsatellite Markers, Transcription Factors, and Database Development for Andrographis paniculata. Rakesh Singh, et al. Int J Mol Sci. 2023 Jun;24(11). PMC10252285, F4
Pathway figure: KEGG pathway shows transcripts/enzymes involved in the terpenoid backbone biosynthesis in A
